RHEA:67808: L-lysyl(8)-[histone H2AZ] + S-adenosyl-L-methionine = N(6)-methyl-L-lysyl(8)-[histone H2AZ] + S-adenosyl-L-homocysteine + H(+)

Participants:
- L-lysyl(8)-[histone H2AZ]: GENERIC:17358; reactive part L-lysine residue (CHEBI:29969)
- S-adenosyl-L-methionine [S-adenosyl-L-methionine zwitterion]: CHEBI:59789; formula C15H23N6O5S, charge 1; SMILES C[S+](CC[C@H]([NH3+])C(=O)[O-])C[C@H]1O[C@@H](n2cnc3c(N)ncnc32)[C@H](O)[C@@H]1O
- N(6)-methyl-L-lysyl(8)-[histone H2AZ]: GENERIC:17357; reactive part N(6)-methyl-L-lysine residue (CHEBI:61929)
- S-adenosyl-L-homocysteine [S-adenosyl-L-homocysteine zwitterion]: CHEBI:57856; formula C14H20N6O5S, charge 0; SMILES Nc1ncnc2c1ncn2[C@@H]1O[C@H](CSCC[C@H]([NH3+])C(=O)[O-])[C@@H](O)[C@H]1O
- H(+) [hydron]: CHEBI:15378; formula H, charge 1; SMILES [H+]
Reaction SMILES (left to right): *N[C@@H](CCCC[NH3+])C(*)=O.C[S+](CC[C@H]([NH3+])C(=O)[O-])C[C@H]1O[C@@H](N2C=NC3=C2N=CN=C3N)[C@H](O)[C@@H]1O>>*N[C@@H](CCCC[NH2+]C)C(*)=O.NC1=NC=NC2=C1N=CN2[C@@H]1O[C@H](CSCC[C@H]([NH3+])C(=O)[O-])[C@@H](O)[C@H]1O.[H+]
Status: approved, chemically balanced.
Gene Ontology function: GO:0042054 histone methyltransferase activity
Specific form of: L-lysyl-[histone] + S-adenosyl-L-methionine = N(6)-methyl-L-lysyl-[histone] + S-adenosyl-L-homocysteine + H(+) (RHEA:10024)

Enzymes curated in Swiss-Prot (4 proteins, 4 organisms):
- Homo sapiens (Human): SETD6, N-lysine methyltransferase SETD6 (Q8TBK2; physiological direction left-to-right; experimental; PMID:23324626)
- Bos taurus (Bovine): SETD6, N-lysine methyltransferase SETD6 (E1BI64; physiological direction left-to-right; by similarity)
- Mus musculus (Mouse): Setd6, N-lysine methyltransferase SETD6 (Q9CWY3; physiological direction left-to-right; by similarity)
- Rattus norvegicus (Rat): Setd6, N-lysine methyltransferase SETD6 (D3ZSK5; physiological direction left-to-right; by similarity)

Literature: PMID:23324626
